EC 3.1.6.20: S-sulfosulfanyl-L-cysteine sulfohydrolase

Reaction catalysed:
- S-sulfosulfanyl-L-cysteinyl-[SoxY protein] + H2O = S-sulfanyl-L-cysteinyl-[SoxY protein] + sulfate + H(+)
- S-(2-sulfodisulfanyl)-L-cysteinyl-[SoxY protein] + H2O = S-disulfanyl-L-cysteinyl-[SoxY protein] + sulfate + H(+)
Comments:
- The enzyme is part of the Sox enzyme system, which participates in a bacterial thiosulfate oxidation pathway that produces sulfate.
- It catalyzes two reactions in the pathway.
- In both cases the enzyme hydrolyzes a sulfonate moiety that is bound (either directly or via a sulfane) to a cysteine residue of a SoxY protein, releasing sulfate.
- The enzyme from Paracoccus pantotrophus contains a pyroglutamate (cycloglutamate) at its N-terminus.
Class: Hydrolases (EC 3.-.-.-) > Acting on ester bonds (EC 3.1.-.-) > Sulfuric ester hydrolases (EC 3.1.6.-)
Rhea reactions: S-sulfosulfanyl-L-cysteinyl-[SoxY protein] + H2O = S-sulfanyl-L-cysteinyl-[SoxY protein] + sulfate + H(+) (RHEA:48264); S-(2-sulfodisulfanyl)-L-cysteinyl-[SoxY protein] + H2O = S-disulfanyl-L-cysteinyl-[SoxY protein] + sulfate + H(+) (RHEA:56716)
